Relations of Homo sapiens THRAP3 in PhosphoSitePlus, through Pathway Commons

THRAP3 has its phosphorylation controlled by CDK2 [PMID 16565220, 16964243, 18212344, 18452278, 18669648, 18847512 and 27 more]; SRC [PMID 18698806].